RHEA:10400: glutamine--pyruvate transaminase

Enzyme classification: EC 2.6.1.15, glutamine--pyruvate transaminase
Equation: L-glutamine + pyruvate = 2-oxoglutaramate + L-alanine
Left side:
- L-glutamine [L-glutamine zwitterion]: CHEBI:58359; formula C5H10N2O3, charge 0; SMILES NC(=O)CC[C@H]([NH3+])C(=O)[O-]
- pyruvate: CHEBI:15361; formula C3H3O3, charge -1; SMILES CC(=O)C(=O)[O-]
Right side:
- 2-oxoglutaramate: CHEBI:16769; formula C5H6NO4, charge -1; SMILES NC(=O)CCC(=O)C(=O)[O-]
- L-alanine [L-alanine zwitterion]: CHEBI:57972; formula C3H7NO2, charge 0; SMILES C[C@H]([NH3+])C(=O)[O-]
Reaction SMILES (left to right): NC(=O)CC[C@H]([NH3+])C(=O)[O-].CC(=O)C(=O)[O-]>>NC(=O)CCC(=O)C(=O)[O-].C[C@H]([NH3+])C(=O)[O-]
Status: approved, chemically balanced.
Gene Ontology function: GO:0047945 L-glutamine:pyruvate transaminase activity
Cross-references: Reactome R-HSA-893616.5; MetaCyc GLUTAMINE--PYRUVATE-AMINOTRANSFERASE-RXN; KEGG R00576
Specific form of: a 2-oxocarboxylate + L-alanine = an L-alpha-amino acid + pyruvate (RHEA:19953)

Literature: PMID:13201566, PMID:5059882
